Causal activity model. Organism: Saccharomyces cerevisiae S288C.

1. saccharopine dehydrogenase (NADP+, L-glutamate-forming) activity, enabled by LYS9 [automatically integrated combinatorial: GO_REF:0000123]
   hydron + L-glutamate(1-) + NADPH(4-) + L-allysine zwitterion => water + L-saccharopinate(1-) + NADP(3-) [GO_REF:0000123]
   occurs in: cytosol [GO_REF:0000123]
   part of: L-lysine biosynthetic process [GO_REF:0000123]
   provides input for step 2 (LYS1 saccharopine dehydrogenase (NAD+, L-lysine-forming) activity) [automatically integrated combinatorial: GO_REF:0000123]
2. saccharopine dehydrogenase (NAD+, L-lysine-forming) activity, enabled by LYS1 [automatically integrated combinatorial: GO_REF:0000123]
   water + NAD(1-) + L-saccharopinate(1-) => hydron + 2-oxoglutarate(2-) + L-lysinium(1+) + NADH(2-) [GO_REF:0000123]
   occurs in: cytosol [GO_REF:0000123]
   part of: L-lysine biosynthetic process [GO_REF:0000123]
3. homocitrate synthase activity, enabled by LYS20 [automatically integrated combinatorial: GO_REF:0000123]
   water + 2-oxoglutarate(2-) + acetyl-CoA(4-) => hydron + coenzyme A(4-) + (2R)-homocitrate(3-) [GO_REF:0000123]
   occurs in: cytosol [GO_REF:0000123]
   part of: L-lysine biosynthetic process [GO_REF:0000123]
   provides input for step 6 (LYS4 homoaconitate hydratase activity) [automatically integrated combinatorial: GO_REF:0000123]
4. L-aminoadipate-semialdehyde dehydrogenase [NAD(P)+] activity, enabled by LYS2 [automatically integrated combinatorial: GO_REF:0000123]
   hydron + NADPH(4-) + L-2-aminoadipate(1-) => water + L-allysine zwitterion + NADP(3-) [GO_REF:0000123]
   occurs in: cytosol [GO_REF:0000123]
   part of: L-lysine biosynthetic process [GO_REF:0000123]
   provides input for step 1 (LYS9 saccharopine dehydrogenase (NADP+, L-glutamate-forming) activity) [automatically integrated combinatorial: GO_REF:0000123]
5. homocitrate synthase activity, enabled by LYS21 [automatically integrated combinatorial: GO_REF:0000123]
   2-oxoglutarate(2-) + acetyl-CoA(4-) + water => (2R)-homocitrate(3-) + coenzyme A(4-) + hydron [GO_REF:0000123]
   occurs in: cytosol [GO_REF:0000123]
   part of: L-lysine biosynthetic process [GO_REF:0000123]
   provides input for step 6 (LYS4 homoaconitate hydratase activity) [automatically integrated combinatorial: GO_REF:0000123]
6. homoaconitate hydratase activity, enabled by LYS4 [automatically integrated combinatorial: GO_REF:0000123]
   (2R)-homocitrate(3-) => water + but-1-ene-1,2,4-tricarboxylate [GO_REF:0000123]
   occurs in: cytosol [GO_REF:0000123]
   part of: L-lysine biosynthetic process [GO_REF:0000123]
   provides input for step 7 (LYS4 homoaconitate hydratase activity) [automatically integrated combinatorial: GO_REF:0000123]
7. homoaconitate hydratase activity, enabled by LYS4 [automatically integrated combinatorial: GO_REF:0000123]
   water + but-1-ene-1,2,4-tricarboxylate => (-)-homoisocitrate(3-) [GO_REF:0000123]
   occurs in: cytosol [GO_REF:0000123]
   part of: L-lysine biosynthetic process [GO_REF:0000123]
   provides input for step 8 (LYS12 homoisocitrate dehydrogenase activity) [automatically integrated combinatorial: GO_REF:0000123]
8. homoisocitrate dehydrogenase activity, enabled by LYS12 [automatically integrated combinatorial: GO_REF:0000123]
   (-)-homoisocitrate(3-) + NAD(1-) => carbon dioxide + 2-oxoadipate(2-) + NADH(2-) [GO_REF:0000123]
   occurs in: cytosol [GO_REF:0000123]
   part of: L-lysine biosynthetic process [GO_REF:0000123]
   provides input for step 9 (ARO8 L-2-aminoadipate:2-oxoglutarate transaminase activity) [automatically integrated combinatorial: GO_REF:0000123]
9. L-2-aminoadipate:2-oxoglutarate transaminase activity, enabled by ARO8 [direct assay: PMID 19342587]
   L-glutamate(1-) + 2-oxoadipate(2-) => 2-oxoglutarate(2-) + L-2-aminoadipate(1-) [GO_REF:0000123]
   occurs in: cytosol [GO_REF:0000123]
   part of: L-lysine biosynthetic process [GO_REF:0000123]
   provides input for step 4 (LYS2 L-aminoadipate-semialdehyde dehydrogenase [NAD(P)+] activity) [automatically integrated combinatorial: GO_REF:0000123]

Gene products: ARO8, LYS1, LYS12, LYS2, LYS20, LYS21, LYS4, LYS9

Model: L-lysine biosynthesis IV